MNXR193517: reaction in the MetaNetX namespace

Reaction: CMP + alpha-Neu5Ac-(2->3)-beta-D-Gal-(1->3)-alpha-D-GalNAc-PP-Und + H(+) = CMP-N-acetyl-beta-neuraminate + beta-D-Gal-(1->3)-alpha-D-GalNAc-PP-Und
Mass and charge balanced.
Compounds:
- CMP (MNXM1103302; chebi:60377), C9H12N3O8P, charge -2, SMILES NC1=NC(=O)N([C@@H]2O[C@H](COP(=O)([O-])[O-])[C@@H](O)[C@H]2O)C=C1
- alpha-Neu5Ac-(2->3)-beta-D-Gal-(1->3)-alpha-D-GalNAc-PP-Und (MNXM1132560; metacycM:CPD-23825), C80H129N2O25P2, charge -3, SMILES CC(=O)N[C@H]1[C@@H](OP(=O)([O-])OP(=O)([O-])OC/C=C(/C)CC/C=C(/C)CC/C=C(/C)CC/C=C(/C)CC/C=C(/C)CC/C=C(/C)CC/C=C(/C)CC/C=C(/C)CC/C=C(\C)CC/C=C(\C)CCC=C(C)C)O[C@H](CO)[C@H](O)[C@@H]1O[C@@H]1O[C@H](CO)[C@H](O)[C@H](O[C@@]2(C(=O)[O-])C[C@H](O)[C@@H](NC(C)=O)[C@H]([C@H](O)[C@H](O)CO)O2)[C@H]1O
- H(+) (MNXM1; mnx:PROTON), H, charge 1, SMILES [H+]
- CMP-N-acetyl-beta-neuraminate (MNXM1103953; chebi:57812), C20H29N4O16P, charge -2, SMILES CC(=O)N[C@H]1[C@H]([C@H](O)[C@H](O)CO)O[C@](OP(=O)([O-])OC[C@H]2O[C@@H](N3C=CC(N)=NC3=O)[C@H](O)[C@@H]2O)(C(=O)[O-])C[C@@H]1O
- beta-D-Gal-(1->3)-alpha-D-GalNAc-PP-Und (MNXM148965; metacycM:CPD-16883), C69H113NO17P2, charge -2, SMILES CC(=O)N[C@H]1[C@@H](OP(=O)([O-])OP(=O)([O-])OC/C=C(/C)CC/C=C(/C)CC/C=C(/C)CC/C=C(/C)CC/C=C(/C)CC/C=C(/C)CC/C=C(/C)CC/C=C(/C)CC/C=C(\C)CC/C=C(\C)CCC=C(C)C)O[C@H](CO)[C@H](O)[C@@H]1O[C@@H]1O[C@H](CO)[C@H](O)[C@H](O)[C@H]1O
EC numbers: 2.4.1

The same reaction in each source database:
- MetaCyc RXN-21907: CMP-N-acetyl-beta-neuraminate + beta-D-Gal-(1->3)-alpha-D-GalNAc-PP-Und => CMP + alpha-Neu5Ac-(2->3)-beta-D-Gal-(1->3)-alpha-D-GalNAc-PP-Und + H+
